Selenocompound metabolism in an organism that the file does not name
Subsystem of OptFlux repository model iCyc792, a genome-scale metabolic model of an organism that the file does not name. It holds 1 reaction and 1 gene.
The model file names no subsystems; reactions are grouped by the subsystem or pathway that their identifiers have in BiGG, VMH, KEGG or MetaCyc, so a group may be only a fragment of its pathway.

- H2O + ATP + Selenide <=> 2 H+ + AMP + Phosphate + Selenophosphate in the cytosol. ATP:selenide, water phosphotransferase (EC 2.7.9.3), encoded by PCC7424_1776.